galactooligosaccharide degradation locus of Bifidobacterium adolescentis (PUL0213)

Experimentally studied polysaccharide utilization locus (dbCAN-PUL).
Substrate: galactooligosaccharide
Direction: degradation
Organism: Bifidobacterium adolescentis
Genome: NC_008618.1, 2044437-2051250
Loci: BAD_RS08450-BAD_RS08465 (BAD_1604-BAD_1607)
Evidence: qRT-PCR
PMID: 25483279
CAZyme families: GH2
Paper: Diverse galactooligosaccharides consumption by bifidobacteria: implications of beta-galactosidase--LacS operon. 25483279, Biosci Biotechnol Biochem. 2015;79(4):664-72. doi: 10.1080/09168451.2014.987204. Epub 2014 Dec 6.

Galactooligosaccharides (GOS) possess prebiotic properties that specifically increase the number of bifidobacteria in the human intestine, thus giving health benefits to the host. Although the bifidogenic effect of GOS has been demonstrated in numerous studies, the utilization of GOS by specific bifidobacteria remains unclear. The goal of our study was to elucidate GOS consumption by specific bifidobacteria and gain insights into the mechanism. First, we examined GOS consumption by 14 bifidobacterial strains belonging to seven different species by comparing growth rate, carbohydrate consumption, and acid production. We then performed a transcription analysis in the case of one strong GOS consumer, Bifidobacterium adolescentis YIT 4011(T), to predict the operon contributing to GOS use. The study indicated the contribution of an operon consisted of LacS symporter and beta-galactosidase to bifidobacterial GOS consumption.

Genes in order:

BAD_RS08450, 1-1527 (-): transporter, TC 2.A.2.2.3
BAD_RS08455, 1853-4924 (+): CAZyme, GH2
BAD_RS08460, 5219-6238 (-): transcription factor, LacI,DBD-SUPERFAMILY + 0044558
BAD_RS08465, 6320-6814 (+): transcription factor, HTH_AraC,HTH_AraC,HTH_AraC,DBD-SUPERFAMILY + 0036286,DBD-SUPERFAMILY + 0035607,DBD-SUPERFAMILY + 0035607